Reaction: UDP-N-acetyl-alpha-D-muramate + L-alanyl-gamma-D-glutamyl-meso-2,6-diaminopimeloyl-D-alanine + ATP = UDP-N-acetyl-alpha-D-muramoyl-L-alanyl-gamma-D-glutamyl-meso-2,6-diaminoheptanedioyl-D-alanine + H(+) + ADP + phosphate
Mass and charge balanced.
Compounds:
- UDP-N-acetyl-alpha-D-muramate (MNXM1107410; chebi:70757), C20H28N3O19P2, charge -3, SMILES CC(=O)N[C@H]1[C@@H](OP(=O)([O-])OP(=O)([O-])OC[C@H]2O[C@@H](N3C=CC(=O)NC3=O)[C@H](O)[C@@H]2O)O[C@H](CO)[C@@H](O)[C@@H]1O[C@H](C)C(=O)[O-]
- L-alanyl-gamma-D-glutamyl-meso-2,6-diaminopimeloyl-D-alanine (MNXM163832; metacycM:CPD0-1082), C18H30N5O9, charge -1, SMILES C[C@H]([NH3+])C(=O)N[C@H](CCC(=O)N[C@@H](CCC[C@@H]([NH3+])C(=O)[O-])C(=O)N[C@H](C)C(=O)[O-])C(=O)[O-]
- ATP (MNXM3; chebi:30616), C10H12N5O13P3, charge -4, SMILES NC1=NC=NC2=C1N=CN2[C@@H]1O[C@H](COP(=O)([O-])OP(=O)([O-])OP(=O)([O-])[O-])[C@@H](O)[C@H]1O
- UDP-N-acetyl-alpha-D-muramoyl-L-alanyl-gamma-D-glutamyl-meso-2,6-diaminoheptanedioyl-D-alanine (MNXM1372511; chebi:64420), C38H56N8O27P2, charge -4, SMILES CC(=O)N[C@H]1[C@@H](OP(=O)([O-])OP(=O)([O-])OC[C@H]2O[C@@H](N3C=CC(=O)NC3=O)[C@H](O)[C@@H]2O)O[C@H](CO)[C@@H](O)[C@@H]1O[C@H](C)C(=O)N[C@@H](C)C(=O)N[C@H](CCC(=O)N[C@@H](CCC[C@@H]([NH3+])C(=O)[O-])C(=O)N[C@H](C)C(=O)[O-])C(=O)[O-]
- H(+) (MNXM1; mnx:PROTON), H, charge 1, SMILES [H+]
- ADP (MNXM40333; chebi:456216), C10H12N5O10P2, charge -3, SMILES NC1=NC=NC2=C1N=CN2[C@@H]1O[C@H](COP(=O)([O-])OP(=O)([O-])[O-])[C@@H](O)[C@H]1O
- phosphate (MNXM9; chebi:43474), HO4P, charge -2, SMILES [H]OP(=O)([O-])[O-]

The same reaction in each source database:
- MetaCyc: UDP-N-acetyl-alpha-D-muramate + L-alanyl-gamma-D-glutamyl-meso-2,6-diaminopimeloyl-D-alanine + ATP => UDP-MurNAc-L-Ala-gamma-D-Glu-meso-DAP-D-Ala + ADP + phosphate + H+
- ModelSEED: ATP + UDP-MurNAc + L-Ala-gamma-D-Glu-DAP-D-Ala = ADP + Phosphate + H+ + UDP-N-acetylmuramoyl-L-Ala-D-gamma-Glu-6-carboxy-L-Lys-D-Ala

Names: UDP-N-acetylmuramate L-alanyl-gamma-D-glutamyl-meso-2,6-diaminoheptanedioate ligase
EC numbers: 6.3.2.45 (UDP-N-acetylmuramate L-alanyl-gamma-D-glutamyl-meso-2,6-diaminoheptanedioate ligase)
Source identifiers: MetaCyc RXN0-7022, ModelSEED rxn42183
MetaNetX MNXR140952
